transforming growth factor beta activator LRRC32
KEGG ortholog K26316
Symbol: LRRC32

[Pathways]
- TGF-beta signaling pathway (map04350)

[Diseases]
- Neurodevelopmental disorder with dysmorphic facies (H02535)

[Genes in model organisms]
- Homo sapiens (human): LRRC32
- Mus musculus (house mouse): Lrrc32
- Rattus norvegicus (rat): Lrrc32
- Danio rerio (zebrafish): lrrc32

[Cross-references]
- GO: 0050431

[References]
- Ollendorff V et al. The GARP gene encodes a new member of the family of leucine-rich repeat-containing proteins. Cell Growth Differ 5:213-9 (1994) PMID:8180135
